Elongator-tRNAMet-acetylcytidine (cpd27018) in ModelSEED biochemistry

formula C11H13N3O12P2R2, charge -2; SMILES *OP(=O)([O-])OC[C@H]1O[C@@H](n2ccc(NC(C)=O)nc2=O)[C@H](O)[C@@H]1OP(=O)([O-])O*

Synonyms: [elongator tRNAmet]-N4-acetylcytidine34; an N4-acetylcytidine34 in [elongator tRNAmet]

MetaCyc Elongator-tRNAMet-acetylcytidine

Formed in:
- H2O + ATP + Acetyl-CoA + Elongation-tRNAmet <=> ADP + Phosphate + CoA + H+ + Elongator-tRNAMet-acetylcytidine (rxn26343, EC 2.3.1.193)
- H2O + ATP + Acetyl-CoA + 16S-rRNA-cytidine1402 <=> ADP + Phosphate + CoA + H+ + Elongator-tRNAMet-acetylcytidine (rxn44743, EC 2.3.1.193)